Organism: Homo sapiens
Type: enzyme
Location: Mitochondrion inner membrane
General function: Involved in ubiquinol-cytochrome-c reductase activity
Specific function: This is a component of the ubiquinol-cytochrome c reductase complex (complex III or cytochrome b-c1 complex), which is part of the mitochondrial respiratory chain. This subunit, together with cytochrome b, binds to ubiquinone
Domains: UcrQ (PF02939)

Associated metabolites
QH2; Ubiquinone-1; Ubiquinone-2

Gene Ontology
Function: cation transmembrane transporter activity; ion transmembrane transporter activity; substrate-specific transmembrane transporter activity; transmembrane transporter activity; inorganic cation transmembrane transporter activity; monovalent inorganic cation transmembrane transporter activity; hydrogen ion transmembrane transporter activity; ubiquinol-cytochrome-c reductase activity; transporter activity

References
PMID 15489334, PMID 8592474, PMID 18439546

Protein: Cytochrome b-c1 complex subunit 8 (gene UQCRQ, UniProt O14949, HMDBP02273, locus 5q31.1); also called Complex III subunit 8, Complex III subunit VIII, Ubiquinol-cytochrome c reductase complex 9.5 kDa protein, Ubiquinol-cytochrome c reductase complex ubiquinone-binding protein QP-C